MNXR162979: Transport of ThrIleArg, Extracellular

Reaction: PMF (MNXM01) [side 1] + Threonyl-Isoleucyl-Arginine (MNXM744912) [side 1] = PMF (MNXM01) [side 2] + Threonyl-Isoleucyl-Arginine (MNXM744912) [side 2]
Mass and charge balanced. Transport between compartments.

The same reaction in each source database:
- BiGG THRILEARGt (Transport of ThrIleArg, Extracellular): H+ [cytosol] + Threonyl-Isoleucyl-Arginine [cytosol] = H+ [extracellular] + Threonyl-Isoleucyl-Arginine [extracellular]
